# CSF1 (colony stimulating factor 1)

Organism: Homo sapiens
Source: CollecTRI2
Regulator class: other regulator or complex
Content: signed links from curated resources and from text mining of abstracts (ExTRI2); counts in brackets are statements of an increase or a decrease

Activated targets (2):
- ITGAX (integrin subunit alpha X): GOA
- CCL2 (C-C motif chemokine ligand 2): GOA
